MNXR122168: zeaxanthin 4-ketolase

Reaction: all-trans-zeaxanthin + 2 a reduced two electron carrier + 2 O2 = all-trans-adonixanthin + 2 Acceptor + 3 H2O
Not balanced or not checked.
EC numbers: 1.14.99.64 (zeaxanthin 4-ketolase)

The same reaction in each source database:
- MetaCyc RXN-8189: zeaxanthin + 2 dioxygen + 2 a reduced two electron carrier => adonixanthin + 3 H2O + 2 an oxidized electron carrier
- ModelSEED rxn44884: 2 O2 + Zeaxanthin + 2 Donor-H2 = 3 H2O + Adonixanthin + 2 Acceptor
